A KEGG ortholog group

## Diseases
  Pontocerebellar hypoplasia (H00897)

## Functional classification
  KEGG Orthology (KO) > Brite Hierarchies > Protein families: genetic information processing > Transfer RNA biogenesis
  Enzymes > 4. Lyases > 4.6  Phosphorus-oxygen lyases > 4.6.1  Phosphorus-oxygen lyases (only sub-subclass identified to date) > 4.6.1.16  tRNA-intron lyase
  Transfer RNA biogenesis > Eukaryotic type > tRNA spricing factors > tRNA splicing endonuclease complex

This ortholog is tRNA-splicing endonuclease subunit Sen2.
KEGG ortholog K15322
Symbol: TSEN2
EC: 4.6.1.16

## Genes in model organisms
  Homo sapiens (human): TSEN2
  Mus musculus (house mouse): Tsen2
  Drosophila melanogaster (fruit fly): Tsen2
  Saccharomyces cerevisiae (budding yeast): SEN2
  Arabidopsis thaliana (thale cress): AT3G45577, SEN1, SEN2
  Rattus norvegicus (rat): Tsen2
  Danio rerio (zebrafish): tsen2
  Schizosaccharomyces pombe (fission yeast): sen2
  Oryza sativa japonica (Japanese rice): 107280434, 4341203, 4350867

## Cross-references
  COG: COG1676
  GO: 0000213

## References
  Paushkin SV et al. Identification of a human endonuclease complex reveals a link between tRNA splicing and pre-mRNA 3' end formation. Cell 117:311-21 (2004) doi:10.1016/S0092-8674(04)00342-3
